OXNAD1 (oxidoreductase NAD-binding domain containing 1)
Signalling relations curated in SPIKE. Organism: Homo sapiens.

- Upstream: MYC activates (+) OXNAD1 by transcription regulation. MYC putative target genes [Zeller 2006, PMID 17093053]